Organism: Streptomyces coelicolor A3(2)
Source: Abasy Atlas

Repressed targets (1):
- SCO2231, maltose-binding protein: weak evidence

Targets with no stated sign (3):
- SCO2230, maltose permease: weak evidence
- SCO2229, maltose permease: weak evidence
- dagA (SCO3471), extracellular agarase precursor: weak evidence

Regulon: malR regulon
Regulator gene: SCO2232
